Regulon: NagC regulon
Species: Photobacterium profundum SS9
Database: RegPrecise 3
Biological process: N-acetylglucosamine utilization
Effector: N-acetylglucosamine-6-phosphate
Regulator family: ROK
Regulator locus tag: PBPRA1029
Regulog: NagC - Vibrionales
Regulator type: Transcription factor
Regulation mode: repressor (activator)
Size: 25 genes in 17 operons
Method: comparative genomics reconstruction; positions are relative to the first gene's start codon

Regulated operons:
Operon nagA
  Site: CTTATTTTCTATCGAGAATTAAG at -131 (score 5.3)
  nagA (PBPRB0765): N-acetylglucosamine-6-phosphate deacetylase (EC 3.5.1.25)
Operon nagB-nagA-nagC
  Sites: TTAATTTCGCTCCGCAAATTAAA at -171 (score 4.8); ATTATTTTATGATTCGAAACAAA at -77 (score 5)
  nagB (PBPRA1031): Glucosamine-6-phosphate deaminase (EC 3.5.99.6)
  nagA (PBPRA1030): N-acetylglucosamine-6-phosphate deacetylase (EC 3.5.1.25)
  nagC (PBPRA1029): N-acetylglucosamine-6P-responsive transcriptional repressor NagC, ROK family
Operon nagB
  Site: CTTATTTTACAATGAAAATAATG at -60 (score 5.5)
  nagB (PBPRB0360): Glucosamine-6-phosphate deaminase (EC 3.5.99.6)
Operon tfoX1
  Site: CTTATTTCGCGTTAAATAATATG at -163 (score 4.8)
  tfoX1 (PBPRA1207): DNA transformation protein TfoX1 (Sxy)
Operon aldE
  Site: GATATTTTTAAACGAAAAATAAG at -108 (score 5.5)
  aldE (PBPRA2603): Aldose 1-epimerase
Operon ybfM
  Site: TATTTTTCGAAGAATAAATTAAG at -105 (score 4.9)
  ybfM (PBPRA0868): N-acetylglucosamine-regulated outer membrane porin
Operon grcA
  Site: TATTTTTTAAACTTTAAACTAAC at -204 (score 4.7)
  grcA (PBPRA0556): autonomous glycyl radical cofactor GrcA
Operon ompC
  Sites: CATAATTCGCGATAAAAAAATAG at -338 (score 4.9); ATTATTTCACGGCGTGAAATAAG at -293 (score 5.1)
  ompC (PBPRA2790): Predicted OmpC-like chitoporin
Operon gapB
  Site: CTTATATTTCATCAAAAAATAAG at -250 (score 5.3)
  gapB (PBPRA1724): NADPH-dependent glyceraldehyde-3-phosphate dehydrogenase (EC 1.2.1.13)
Operon nagE2-hex
  Sites: TTTGTTTCGAATCATAAAATAAT at -202 (score 5); TTTAATTTGCGGAGCGAAATTAA at -108 (score 4.8)
  nagE2 (PBPRA1032): PTS system, N-acetylglucosamine-specific IIA component (EC 2.7.1.69) / PTS system, N-acetylglucosamine-specific IIB component (EC 2.7.1.69) / PTS system, N-acetylglucosamine-specific IIC component (EC 2.7.1.69)
  hex (PBPRA1033): Beta-hexosaminidase (EC 3.2.1.52)
Operon ptsG
  Site: GTATCTTCGTTACGTAAAATAAC at -335 (score 4.3)
  ptsG (PBPRA1203): PTS system, glucose-specific IIB component (EC 2.7.1.69) / PTS system, glucose-specific IIC component (EC 2.7.1.69)
Operon pyrG-eno
  Site: ATTGATTTGAGACAAAAAAAAAC at -129 (score 4.8)
  pyrG (PBPRA3080): CTP synthase (EC 6.3.4.2)
  eno (PBPRA3079): Enolase (EC 4.2.1.11)
Operon mcp2
  Site: TTTTATTTCACTCAAAAATTAAC at -134 (score 4.6)
  mcp2 (PBPRB0407): N-acetylglucosamine regulated methyl-accepting chemotaxis protein
Operon cbp
  Site: GTTGTTTTTTTCTATAAAACAAC at -30 (score 4.7)
  cbp (PBPRB0312): Chitin binding protein
Operon tfoX
  Site: TATTATTTGTGTCTTAAATAATA at -169 (score 4.7)
  tfoX (PBPRA2110): DNA transformation protein TfoX
Operon ptsH-ptsI-crr
  Site: TTTATTTTAAGCATCGAAATAAA at -216 (score 5.2)
  ptsH (PBPRA0863): Phosphocarrier protein of PTS system
  ptsI (PBPRA0862): Phosphoenolpyruvate-protein phosphotransferase of PTS system (EC 2.7.3.9)
  crr (PBPRA0861): PTS system, glucose-specific IIA component (EC 2.7.1.69)
Operon epd-pgk-fbaA
  Site: TTTAATTTGCAGTGTGAAAAAAA at -232 (score 5.2)
  epd (PBPRA3132): D-erythrose-4-phosphate dehydrogenase (EC 1.2.1.72)
  pgk (PBPRA3131): Phosphoglycerate kinase (EC 2.7.2.3)
  fbaA (PBPRA3130): Fructose-bisphosphate aldolase class II (EC 4.1.2.13)
